EC 2.4.1.123: inositol 3-alpha-galactosyltransferase (BRENDA) (part 2 of 2)
Reaction: UDP-alpha-D-galactose + myo-inositol = UDP + O-alpha-D-galactosyl-(1->3)-1D-myo-inositol

Post-translational modification:
- no modification (no putative serine phosphorylation site); Arabidopsis thaliana [Taji 2002]
- phosphoprotein (AtGolS1 protein has a putative serine phosphorylation site at position 270); Arabidopsis thaliana [Taji 2002]
- phosphoprotein (putative serine phosphorylation site at GolS-1 codon position 263); Ajuga reptans [Sprenger 2000]

Variants:
- low phytic mutants with reduced demand for myo-inositol due to reduced synthesis of phytic acid; Hordeum vulgare [Karner 2004]
- no heat-induction of enzyme expression in heat-shock factor HSF3-overexpressing transgenic plants, construction of transgenic plants containing the enzyme-promotor::beta-glucuronidase-reporter gene constructs, which are upregulated under heat stress, phenotyping; Arabidopsis thaliana [Panikulangara 2004]

Subunits:
- x * 13740-39260, sequence calculations, overview; Brassica napus [Fan 2017]
- x * 25260-41400, sequence calculations, overview; Nicotiana tabacum [Fan 2017]
- x * 36000, SDS-PAGE; Cucurbita pepo [Liu 1995]
- x * 37600, about, sequence calculation; Lens culinaris [Kannan 2016]
- x * 38000, SDS-PAGE; Phaseolus vulgaris [Liu 1995]
- x * 38700, about, sequence calculation; Lens culinaris [Kannan 2016]

Molecular weight:
- 36000 Da (x * 36000, SDS-PAGE); Cucurbita pepo [Liu 1995]
- 38000 Da (x * 38000, SDS-PAGE); Phaseolus vulgaris [Liu 1995]

pH optimum:
- Mn2+-concentration influences pH-optimum; Cucumis sativus [Pharr 1981]
- 5.5 (at 7 mM Mn2+); Cucumis sativus [Pharr 1981]
- 5.6 (assay at); Cucumis sativus [Pharr 1981]
- 6.2 (at 2 mM Mn2+); Cucumis sativus [Pharr 1981]
- 7; Phaseolus vulgaris [Liu 1995]
- 7 (assay at); Hordeum vulgare, Pisum sativum, Dorcoceras hygrometricum, Lens culinaris [Karner 2004, Wang 2009, Kannan 2016]
- 7 (at 0.2 mM Mn2+, broad activity optimum centered around pH 7); Cucumis sativus [Pharr 1981]
- 7-8; Cucumis sativus [Wakiuchi 2003]
- 7.5 (assay at, GolS enzyme activity shows neutral pH optima, corresponding to the pH of the cytosol); Spinacia oleracea, Arabidopsis thaliana, Ajuga reptans [Schneider 2009]

pH range:
- 5-7 (about half-maximal activity at pH 5 and 7, at 7 mM Mn2+); Cucumis sativus [Pharr 1981]
- 5.1-7.8 (about half-maximal activity at pH 5.1 and 7.8, at 2.0 mM Mn2+); Cucumis sativus [Pharr 1981]
- 5.2-8.6 (about half-maximal activity at pH 5.2 and 8.6, at 0.2 mM Mn2+); Cucumis sativus [Pharr 1981]

Temperature optimum:
- 25 °C (assay at); Lens culinaris [Kannan 2016]
- 30 °C (assay at); Cucumis sativus, Phaseolus vulgaris, Cucurbita pepo, Solanum lycopersicum, Arabidopsis thaliana, Ajuga reptans, Hordeum vulgare, Pisum sativum, Dorcoceras hygrometricum [Pharr 1981, Liu 1995, Downie 2003, Taji 2002, Sprenger 2000, Karner 2004, Wang 2009]
- 40 °C; Cucumis sativus [Wakiuchi 2003]

pI:
- 4.69-7.03 (sequence calculations, overview); Brassica napus [Fan 2017]
- 5.18-7.03 (sequence calculations, overview); Nicotiana tabacum [Fan 2017]

Thermal stability:
- 40 °C (2 h, 50% loss of activity); Cucumis sativus [Wakiuchi 2003]

Stability:
- 70-80% loss of activity during purification; Cucumis sativus [Pharr 1981]
- ammonium sulfate fractionation causes 32% loss of enzyme activity; Phaseolus vulgaris [Liu 1995]
- bovine serum albumin is essential to preserve enzyme activity during the assay; Phaseolus vulgaris [Liu 1995]

Storage:
- -20°C, enzyme in ammonium sulfate precipitate form, 6-8 weeks, stable; Phaseolus vulgaris [Liu 1995]

Cloning:
- 7 AtGolS genes, cloning of AtGolS1, 2 and 3, AtGolS1 and 2 are induced by drought and high-salinity stresses, but not by cold stress, AtGolS3 is induced by cold stress, but not by drought or salt stress, overexpression of glutathione S-transferase fusion proteins GTS-AtGolS1, 2 and 3 in Escherichia coli, overexpression of AtGolS2 in transgenic Arabidopsis improves drought tolerance, AtGolS3 is controlled by the transcription factor DREB1A; Arabidopsis thaliana [Taji 2002]
- coding region of BhGolS1 is inframe cloned into pGEX-4T-1 downstream to GST coding region and transformed into Escherichia coli BL21(DE3) and BL21 codon plus cells, generation of transgenic tobacco plants, constructs are introduced into Agrobacterium strain LBA4404 by electroporation and transformed into tobacco via a leaf disc method; Dorcoceras hygrometricum [Wang 2009]
- cold-inducible GolS-1 and -2 genes encode 2 distinct galactinol synthases, cloning and sequencing of the GolS-1 and -2 genes, deduced amino acid sequences, expression of GolS-1 cDNA in Escherichia coli as functional enzyme; Ajuga reptans [Sprenger 2000]
- desi and kabuli chickpea genotypes; Cicer arietinum [Gangola 2016]
- enzyme DNA as cloned into the predigested binary vector, tobacco is transformed by the leaf-disk method using Agrobacterium tumefaciens LBA4404 containing the CsGolS1 recombinant plasmid; Cucumis sativus [Kim 2008]
- expression in Escherichia coli; Xerophyta viscosa [Peters 2007]
- expression in Schizosaccharomyces pombe; Coptis japonica [Takanashi 2008]
- gene GolS1, located on chromosome 3, DNA and amino acid sequence determination and analysis, promoter analysis with isolation, cloning and transient transformation, genetic organization, a non-canonical regulation mechanism controlling the splicing and maturation of rice GolS genes is identified in rice photosynthetic tissue. Two isoforms of Oryza sativa GolS (OsGolS) gene are interspersed by conserved introns harboring characteristic premature termination codons (PTC), recombinant expression of His-tagged isozyme in Escherichia coli strain BL21(DE3); Oryza sativa Japonica Group [Mukherjee 2019]
- gene GolS2, located on chromosome 7, DNA and amino acid sequence determination and analysis, promoter analysis with isolation, cloning and transient transformation, genetic organization, a non-canonical regulation mechanism controlling the splicing and maturation of rice GolS genes is identified in rice photosynthetic tissue. Two isoforms of Oryza sativa GolS (OsGolS) gene are interspersed by conserved introns harboring characteristic premature termination codons (PTC), recombinant expression of His-tagged isozyme in Escherichia coli strain BL21(DE3); Oryza sativa Japonica Group [Mukherjee 2019]
- gene MfGolS1, cloned from the cold-treated leaves by reverse transcription PCR, DNA and amino acid sequence determination and analysis, sequence comparisons and phylogenetic analysis, quantitative real-time quantitative PCR enzyme expression analysis, recombinant overexpression in Nicotiana tabacum cv. Zhongyan 90 seeds. Overexpression of MfGolS1 in tobacco results in elevated tolerance to freezing and chilling in transgenic plants as a result of enhanced levels of galactinol, raffinose and stachyose. Tolerance to drought and salt stresses is also increased in the transgenic tobacco plants; Medicago falcata [Zhuo 2013]
- gene MsGolS1, sequence comparisons and phylogenetic analysis, quantitative real-time quantitative PCR enzyme expression analysis; Medicago sativa [Zhuo 2013]
- gene TsGOLS2, overexpression in Arabidopsis thaliana. The contents of galactinol, raffinose, and 2-oxoglutaric acid are significantly increased in transgenic plants compared to wild-type plants, and salt-stressed transgenic Arabidopsis thaliana plants exhibits higher germination rate, photosynthesis ability, and seedling growth. After being treated with osmotic stress by high concentration of sorbitol, transgenic plants retain high germination rates and grow well during early development; Eutrema salsugineum [Sun 2013]
- identification of 20 BnGolS genes, DNA and amino acid sequence determinations and analysis, genotyping and phylogenetic analysis, genetic structure and chromosomal location, overview; Brassica napus [Fan 2017]
- identification of 9 NtGolS genes, DNA and amino acid sequence determinations and analysis, genotyping and phylogenetic analysis, genetic structure and chromosomal location, overview; Nicotiana tabacum [Fan 2017]
- LcGolS1, cDNA library construction with RNA isolated from developing lentil seeds, and screening, DNA and amino acid sequence determination and analysis, sequence comparison with isozyme LcGolS2, phylogenetic analysis, and quantitative real time PCR expression analysis; Lens culinaris [Kannan 2016]
- LcGolS2, cDNA library construction with RNA isolated from developing lentil seeds, and screening, DNA and amino acid sequence determination and analysis, sequence comparison with isozyme LcGolS1, phylogenetic analysis, and quantitative real time PCR expression analysis; Lens culinaris [Kannan 2016]
- LeGOLS-1 gene encoding a 318-amino acids peptide is cloned, gene and cDNA structure, LeGOLS-1 expression pattern in seeds and seedlings during seed maturation and germination under various conditions, hormonal control of transcription of LeGOLS-1 in the absence of gibberellin and abscisic acid, up-regulation of gene expression before maturation desiccation and again after imbibition whenever radicle protrusion is prevented; Solanum lycopersicum [Downie 2003]

Purification:
- 1591fold, copurified with a 41 and 43 kDa peptide; Phaseolus vulgaris [Liu 1995]
- 2472fold; Cucurbita pepo [Liu 1995]
- partial, 41fold; Cucumis sativus [Pharr 1981]
- partially from leaves, by ammonium sulfate fractionation and anion exchange chromatography; Cucumis sativus [Wakiuchi 2003]
- purification of glutathione S-transferase fusion proteins GTS-AtGolS1, 2 and 3, overexpressed in Escherichia coli; Arabidopsis thaliana [Taji 2002]
- recombinant His-tagged isozyme from Escherichia coli strain BL21(DE3) by nickel affinity chromatography and dialysis; Oryza sativa Japonica Group [Mukherjee 2019]
- the soluble protein is separated by SDS-PAGE to check the molecular weight of the recombinant protein, which is then purified using Glutathione Sepharose TM 4B; Dorcoceras hygrometricum [Wang 2009]

Application:
- the enzyme an important target to reduce raffinose family oligosaccharides concentration in chickpea seeds; Cicer arietinum [Gangola 2016]
- agriculture (transgenic plants show constitutive resistance against fungal and bacterial pathogens and an increased tolerance to drought and high salinity stresses); Cucumis sativus [Kim 2008]

Names used:
- cf. EC 2.4.1.67 and EC 2.4.1.82; Cucumis sativus [Pharr 1981]
- BhGolS1; Dorcoceras hygrometricum [Wang 2009]
- CjGolS; Coptis japonica [Takanashi 2008]
- CsGolS1; Cucumis sativus [Kim 2008]
- galactinol synthase; Cucumis sativus, Hordeum vulgare, Pisum sativum, Coptis japonica, Arabidopsis thaliana, Oryza sativa, Spinacia oleracea, Ajuga reptans, Dorcoceras hygrometricum, Medicago sativa, Medicago falcata, Cicer arietinum, Eutrema salsugineum, Brassica napus, Nicotiana tabacum, Lens culinaris, Oryza sativa Japonica Group [Wakiuchi 2003, Karner 2004, Takanashi 2008, Nishizawa 2008, Kim 2008, Wu 2009, Schneider 2009, Wang 2009, Zhuo 2013, Gangola 2016, Sun 2013, Fan 2017, Kannan 2016, Mukherjee 2019]
- galactinol synthase1; Arabidopsis thaliana [Panikulangara 2004]
- GAS; Medicago sativa, Medicago falcata [Zhuo 2013]
- GOLS; Hordeum vulgare, Pisum sativum, Arabidopsis thaliana, Oryza sativa, Spinacia oleracea, Ajuga reptans, Dorcoceras hygrometricum, Medicago sativa, Medicago falcata, Eutrema salsugineum, Brassica napus, Nicotiana tabacum [Karner 2004, Nishizawa 2008, Wu 2009, Schneider 2009, Wang 2009, Zhuo 2013, Sun 2013, Fan 2017]
- GolS1; Arabidopsis thaliana, Brassica napus, Nicotiana tabacum [Panikulangara 2004, Fan 2017]
- GS; Cucumis sativus [Wakiuchi 2003]
- LcGolS1; Lens culinaris [Kannan 2016]
- LcGolS2; Lens culinaris [Kannan 2016]
- OJ1165_F02.103 (locus name); Oryza sativa Japonica Group [Mukherjee 2019]
- Os07g0687900 (locus name); Oryza sativa Japonica Group [Mukherjee 2019]
- OsGolS1; Oryza sativa Japonica Group [Mukherjee 2019]
- OsGolS2; Oryza sativa Japonica Group [Mukherjee 2019]
- TsGOLS2; Eutrema salsugineum [Sun 2013]
- XvGolS; Xerophyta viscosa [Peters 2007]

References:
[Pharr 1981] Pharr, D.M.; Sox, H.N.; Locy, R.D.; Huber, S.C. Partial characterization of the galactinol forming enzyme from leaves of Cucumis sativus L. (1981), Plant Sci. Lett., 23, 25-33.
[Liu 1995] Liu, J.J.; Odegard, W.; de Lumen, B.O. Galactinol synthase from kidney bean cotyledon and zucchini leaf. Purification and N-terminal sequences (1995), Plant Physiol., 109, 505-511.
[Downie 2003] Downie, B.; Gurusinghe, S.; Dahal, P.; Thacker, R.R.; Snyder, J.C.; Nonogaki, H.; Yim, K.; Fukanaga, K.; Alvarado, V.; Bradford, K.J. Expression of a galactinol synthase gene in tomato seeds is up-regulated before maturation desiccation and again after imbibition whenever radicle protrusion is prevented (2003), Plant Physiol., 131, 1347-1359.
[Taji 2002] Taji, T.; Ohsumi, C.; Luchi, S.; Seki, M.; Kasuga, M.; Kobayashi, M.; Yamaguchi-Shinozaki, K.; Shinozaki, K. Important roles of drought- and cold-inducible genes for galactinol synthase in stress tolerance in Arabidopsis thaliana (2002), Plant J., 29, 417-426.
[Sprenger 2000] Sprenger, N.; Keller, F. Allocation of raffinose family oligosaccharides to transport and storage pools in Ajuga reptans: the roles of two distinct galactinol synthases (2000), Plant J., 21, 249-258.
[Wakiuchi 2003] Wakiuchi, N.; Shiomi, R.; Tamaki, H. Production of galactinol from sucrose by plant enzymes (2003), Biosci. Biotechnol. Biochem., 67, 1465-1471.
[Karner 2004] Karner, U.; Peterbauer, T.; Raboy, V.; Jones, D.A.; Hedley, C.L.; Richter, A. myo-Inositol and sucrose concentrations affect the accumulation of raffinose family oligosaccharides in seeds (2004), J. Exp. Bot., 55, 1981-1987.
[Panikulangara 2004] Panikulangara, T.J.; Eggers-Schumacher, G.; Wunderlich, M.; Stransky, H.; Schoffl, F. Galactinol synthase1. A novel heat shock factor target gene responsible for heat-induced synthesis of raffinose family oligosaccharides in Arabidopsis (2004), Plant Physiol., 136, 3148-3158.
[Takanashi 2008] Takanashi, K.; Shitan, N.; Sugiyama, A.; Kamimoto, Y.; Hamamoto, M.; Iwaki, T.; Takegawa, K.; Yazaki, K. Galactinol synthase gene of Coptis japonica is involved in berberine tolerance (2008), Biosci. Biotechnol. Biochem., 72, 398-405.
[Peters 2007] Peters, S.; Mundree, S.G.; Thomson, J.A.; Farrant, J.M.; Keller, F. Protection mechanisms in the resurrection plant Xerophyta viscosa (Baker): both sucrose and raffinose family oligosaccharides (RFOs) accumulate in leaves in response to water deficit (2007), J. Exp. Bot., 58, 1947-1956.
[Nishizawa 2008] Nishizawa, A.; Yabuta, Y.; Shigeoka, S. Galactinol and raffinose constitute a novel function to protect plants from oxidative damage (2008), Plant Physiol., 147, 1251-1263.
[Kim 2008] Kim, M.S.; Cho, S.M.; Kang, E.Y.; Im, Y.J.; Hwangbo, H.; Kim, Y.C.; Ryu, C.M.; Yang, K.Y.; Chung, G.C.; Cho, B.H. Galactinol is a signaling component of the induced systemic resistance caused by Pseudomonas chlororaphis O6 root colonization (2008), Mol. Plant Microbe Interact., 21, 1643-1653.
[Wu 2009] Wu, X.; Kishitani, S.; Ito, Y.; Toriyama, K. Accumulation of raffinose in rice seedlings overexpressing OsWRKY11 in relation to desiccation tolerance (2009), Plant Biotechnol., 26, 431-434.
[Schneider 2009] Schneider, T.; Keller, F. Raffinose in chloroplasts is synthesized in the cytosol and transported across the chloroplast envelope (2009), Plant Cell Physiol., 50, 2174-2182.
[Wang 2009] Wang, Z.; Zhu, Y.; Wang, L.; Liu, X.; Liu, Y.; Phillips, J.; Deng, X. A WRKY transcription factor participates in dehydration tolerance in Boea hygrometrica by binding to the W-box elements of the galactinol synthase (BhGolS1) promoter (2009), Planta, 230, 1155-1166.
[Zhuo 2013] Zhuo, C.; Wang, T.; Lu, S.; Zhao, Y.; Li, X.; Guo, Z. A cold responsive galactinol synthase gene from Medicago falcata (MfGolS1) is induced by myo-inositol and confers multiple tolerances to abiotic stresses (2013), Physiol. Plant., 149, 67-78.
[Gangola 2016] Gangola, M.P.; Jaiswal, S.; Kannan, U.; Gaur, P.M.; Baga, M.; Chibbar, R.N. Galactinol synthase enzyme activity influences raffinose family oligosaccharides (RFO) accumulation in developing chickpea (Cicer arietinum L.) seeds (2016), Phytochemistry, 125, 88-98.
[Sun 2013] Sun, Z.; Qi, X.; Wang, Z.; Li, P.; Wu, C.; Zhang, H.; Zhao, Y. Overexpression of TsGOLS2, a galactinol synthase, in Arabidopsis thaliana enhances tolerance to high salinity and osmotic stresses (2013), Plant Physiol. Biochem., 69, 82-89.
[Fan 2017] Fan, Y.; Yu, M.; Liu, M.; Zhang, R.; Sun, W.; Qian, M.; Duan, H.; Chang, W.; Ma, J.; Qu, C.; Zhang, K.; Lei, B.; Lu, K. Genome-wide identification, evolutionary and expression analyses of the galactinol synthase gene family in rapeseed and tobacco (2017), Int. J. Mol. Sci., 18, 2768 .
[Kannan 2016] Kannan, U.; Sharma, R.; Khedikar, Y.; Gangola, M.P.; Ganeshan, S.; Baga, M.; Chibbar, R.N. Differential expression of two galactinol synthase isoforms LcGolS1 and LcGolS2 in developing lentil (Lens culinaris Medik. cv CDC Redberry) seeds (2016), Plant Physiol. Biochem., 108, 422-433 .
[Mukherjee 2019] Mukherjee, S.; Sengupta, S.; Mukherjee, A.; Basak, P.; Majumder, A.L. Abiotic stress regulates expression of galactinol synthase genes post-transcriptionally through intron retention in rice (2019), Planta, 249, 891-912 .